microRNA: hsa-miR-601
Species: Homo sapiens
Database: DIANA-TarBase

Experimentally supported targets (35):
- ADNP (activity dependent neuroprotector homeobox)
- APP (amyloid beta precursor protein)
- ARRDC4 (arrestin domain containing 4)
- ATP2B4 (ATPase plasma membrane Ca2+ transporting 4)
- BNIP2 (BCL2 interacting protein 2)
- CAB39 (calcium binding protein 39)
- CD68 (CD68 molecule)
- CDKN2C (cyclin dependent kinase inhibitor 2C)
- CLIP2 (CAP-Gly domain containing linker protein 2)
- DUSP5 (dual specificity phosphatase 5)
- DYNC1H1 (dynein cytoplasmic 1 heavy chain 1)
- FGF2 (fibroblast growth factor 2)
- FKBP14 (FKBP prolyl isomerase 14)
- HMGCS1 (3-hydroxy-3-methylglutaryl-CoA synthase 1)
- INSIG1 (insulin induced gene 1)
- KLHL27 (kelch like family member 27)
- KMT2A (lysine methyltransferase 2A)
- LTBP1 (latent transforming growth factor beta binding protein 1)
- NUP153 (nucleoporin 153)
- PALM2AKAP2 (PALM2 and AKAP2 fusion)
- PHGDH (phosphoglycerate dehydrogenase)
- PRRC2C (proline rich coiled-coil 2C)
- RACK1 (receptor for activated C kinase 1)
- RNF115 (ring finger protein 115)
- RRAGC (Ras related GTP binding C)
- SCARB2 (scavenger receptor class B member 2)
- SON (SON DNA and RNA binding protein)
- SRP68 (signal recognition particle 68)
- SRRM2 (serine/arginine repetitive matrix 2)
- STC1 (stanniocalcin 1)
- SUPT16H (SPT16 homolog, facilitates chromatin remodeling subunit)
- SYNGR3 (synaptogyrin 3)
- TLN1 (talin 1)
- URGCP (upregulator of cell proliferation)
- WASHC5 (WASH complex subunit 5)
